Reaction: 4-Aminocatechol (MNXM147822) = 3-hydroxyaminophenol (MNXM3477)
Mass and charge balanced.

The same reaction in each source database:
- KEGG: 3-Hydroxyaminophenol <=> 4-Aminocatechol
- ModelSEED: 3-Hydroxyaminophenol = 4-Aminocatechol

Names: 3-(hydroxyamino)phenol hydroxymutase; R09284; 3-(hydroxyamino)phenol mutase
EC numbers: 5.4.4.3 (3-(hydroxyamino)phenol mutase)
Source identifiers: KEGG R09284, ModelSEED rxn16144
MetaNetX MNXR112717
